Fatty acid degradation in Corynebacterium striatum
Subsystem of iCstr1054FB23 (BioModels MODEL2304270001), a genome-scale metabolic model of Corynebacterium striatum. It holds 24 reactions and 12 genes.

reaction | equation | compartment | EC | gene rule | PMID
Acetyl-CoA C-acetyltransferase | 2 Acetyl-CoA ⇌ Acetoacetyl-CoA + CoA | default | 2.3.1.9 | I6I11_08690 or I6I11_12565 or I6I11_00340 | -
3-hydroxyacyl-CoA dehydrogenase (acetoacetyl-CoA) | Acetoacetyl-CoA + H+ + NADH ⇌ (S)-3-Hydroxybutanoyl-CoA + NAD+ | default | 1.1.1.35 | I6I11_08700 or I6I11_00375 | -
3-hydroxyacyl-CoA dehydratase (3-hydroxybutanoyl-CoA) | (S)-3-Hydroxybutanoyl-CoA ⇌ Crotonoyl-CoA + H2O | default | 4.2.1.150, 4.2.1.17, 4.2.1.55 | I6I11_08685 or I6I11_08695 or I6I11_00350 | -
3-hydroxyacyl-CoA dehydrogenase (acetoacetyl-CoA) | (S)-3-Hydroxybutanoyl-CoA + NAD+ → Acetoacetyl-CoA + H+ + NADH | default | 1.1.1.35 | I6I11_08700 or I6I11_00375 | -
Fatty acid  CoA ligase  hexadecanoate | ATP + CoA + Hexadecanoate (n-C16:0) → AMP + Palmitoyl-CoA (n-C16:0CoA) + Diphosphate | default | 6.2.1.3 | I6I11_10835 | -
Glutaryl-CoA dehydrogenase (citosol) | FAD + Glutaryl-CoA mitochondria → Crotonoyl-CoA + CO2 + FADH2 + H+ | default | 1.3.8.6, 1.3.99.7 | I6I11_12545 or I6I11_00370 | -
3-hydroxyacyl-CoA dehydratase (3-hydroxyhexanoyl-CoA) | (S)-3-Hydroxyhexanoyl-CoA ⇌ H2O + Trans-Hex-2-enoyl-CoA | default | 4.2.1.17, 4.2.1.74 | I6I11_08685 or I6I11_08695 or I6I11_00350 | -
3-hydroxyacyl-CoA dehydratase (3-hydroxyoctanoyl-CoA) | (S)-3-Hydroxyoctanoyl-CoA ⇌ H2O + Trans-Oct-2-enoyl-CoA | default | 4.2.1.17, 4.2.1.74 | I6I11_08685 or I6I11_08695 or I6I11_00350 | -
3-hydroxyacyl-CoA dehydratase (3-hydroxydecanoyl-CoA) | (S)-3-Hydroxydecanoyl-CoA ⇌ Trans-Dec-2-enoyl-CoA + H2O | default | 4.2.1.17, 4.2.1.74 | I6I11_08685 or I6I11_08695 or I6I11_00350 | -
3-hydroxyacyl-CoA dehydratase (3-hydroxydodecanoyl-CoA) | (S)-3-Hydroxydodecanoyl-CoA ⇌ Trans-Dodec-2-enoyl-CoA + H2O | default | 4.2.1.17, 4.2.1.74 | I6I11_08685 or I6I11_08695 or I6I11_00350 | -
3-hydroxyacyl-CoA dehydratase (3-hydroxytetradecanoyl-CoA) | (S)-3-Hydroxytetradecanoyl-CoA ⇌ H2O + Trans-Tetradec-2-enoyl-CoA | default | 4.2.1.17, 4.2.1.74 | I6I11_08685 or I6I11_08695 or I6I11_00350 | -
3-hydroxyacyl-CoA dehydratase (3-hydroxyhexadecanoyl-CoA) | (S)-3-Hydroxyhexadecanoyl-CoA ⇌ H2O + Trans-Hexadec-2-enoyl-CoA | default | 4.2.1.17, 4.2.1.74 | I6I11_08685 or I6I11_08695 or I6I11_00350 | -
3-hydroxyacyl-CoA dehydrogenase (3-oxohexanoyl-CoA) | 3-Oxohexanoyl-CoA + H+ + NADH ⇌ (S)-3-Hydroxyhexanoyl-CoA + NAD+ | default | 1.1.1.211, 1.1.1.35 | I6I11_08700 or I6I11_12560 | -
3-hydroxyacyl-CoA dehydrogenase (3-oxohexanoyl-CoA) | (S)-3-Hydroxyhexanoyl-CoA + NAD+ → 3-Oxohexanoyl-CoA + H+ + NADH | default | 1.1.1.211, 1.1.1.35 | I6I11_00375 | -
3-hydroxyacyl-CoA dehydrogenase (3-oxooctanoyl-CoA) | 3-Oxooctanoyl-CoA + H+ + NADH ⇌ (S)-3-Hydroxyoctanoyl-CoA + NAD+ | default | 1.1.1.211, 1.1.1.35 | I6I11_08700 or I6I11_12560 | -
3-hydroxyacyl-CoA dehydrogenase (3-oxooctanoyl-CoA) | (S)-3-Hydroxyoctanoyl-CoA + NAD+ → 3-Oxooctanoyl-CoA + H+ + NADH | default | 1.1.1.211, 1.1.1.35 | I6I11_00375 | -
3-hydroxyacyl-CoA dehydrogenase (3-oxodecanoyl-CoA) | 3-Oxodecanoyl-CoA + H+ + NADH ⇌ (S)-3-Hydroxydecanoyl-CoA + NAD+ | default | 1.1.1.211, 1.1.1.35 | I6I11_08700 or I6I11_12560 | -
3-hydroxyacyl-CoA dehydrogenase (3-oxodecanoyl-CoA) | (S)-3-Hydroxydecanoyl-CoA + NAD+ → 3-Oxodecanoyl-CoA + H+ + NADH | default | 1.1.1.211, 1.1.1.35 | I6I11_00375 | -
3-hydroxyacyl-CoA dehydrogenase (3-oxododecanoyl-CoA) | 3-Oxododecanoyl-CoA + H+ + NADH ⇌ (S)-3-Hydroxydodecanoyl-CoA + NAD+ | default | 1.1.1.211, 1.1.1.35 | I6I11_08700 or I6I11_12560 | -
3-hydroxyacyl-CoA dehydrogenase (3-oxododecanoyl-CoA) | (S)-3-Hydroxydodecanoyl-CoA + NAD+ → 3-Oxododecanoyl-CoA + H+ + NADH | default | 1.1.1.211, 1.1.1.35 | I6I11_00375 | -
3-hydroxyacyl-CoA dehydrogenase (3-oxotetradecanoyl-CoA) | 3-Oxotetradecanoyl-CoA + H+ + NADH ⇌ (S)-3-Hydroxytetradecanoyl-CoA + NAD+ | default | 1.1.1.211, 1.1.1.35 | I6I11_08700 or I6I11_12560 | -
3-hydroxyacyl-CoA dehydrogenase (3-oxotetradecanoyl-CoA) | (S)-3-Hydroxytetradecanoyl-CoA + NAD+ → 3-Oxotetradecanoyl-CoA + H+ + NADH | default | 1.1.1.211, 1.1.1.35 | I6I11_00375 | -
3-hydroxyacyl-CoA dehydrogenase (3-oxohexadecanoyl-CoA) | 3-Oxohexadecanoyl-CoA + H+ + NADH ⇌ (S)-3-Hydroxyhexadecanoyl-CoA + NAD+ | default | 1.1.1.211, 1.1.1.35 | I6I11_08700 or I6I11_12560 | -
3-hydroxyacyl-CoA dehydrogenase (3-oxohexadecanoyl-CoA) | (S)-3-Hydroxyhexadecanoyl-CoA + NAD+ → 3-Oxohexadecanoyl-CoA + H+ + NADH | default | 1.1.1.211, 1.1.1.35 | I6I11_00375 | -